Reaction: NADH + Ferredoxin (oxidized) 2[4Fe-4S] = NAD(+) + Ferredoxin (reduced) 2[4Fe-4S]
Not balanced or not checked.
Compounds:
- NADH (MNXM10; chebi:57945), C21H27N7O14P2, charge -2, SMILES NC(=O)C1=CN([C@@H]2O[C@H](COP(=O)([O-])OP(=O)([O-])OC[C@H]3O[C@@H](N4C=NC5=C4N=CN=C5N)[C@H](O)[C@@H]3O)[C@@H](O)[C@H]2O)C=CC1
- Ferredoxin (oxidized) 2[4Fe-4S] (MNXM96997; biggM:fdox)
- NAD(+) (MNXM8; chebi:57540), C21H26N7O14P2, charge -1, SMILES NC(=O)C1=CC=C[N+]([C@@H]2O[C@H](COP(=O)([O-])OP(=O)([O-])OC[C@H]3O[C@@H](N4C=NC5=C4N=CN=C5N)[C@H](O)[C@@H]3O)[C@@H](O)[C@H]2O)=C1
- Ferredoxin (reduced) 2[4Fe-4S] (MNXM96998; biggM:fdred)

The same reaction in each source database:
- BiGG: H+ + Nicotinamide adenine dinucleotide - reduced + Ferredoxin (oxidized) 2[4Fe-4S] = Nicotinamide adenine dinucleotide + Ferredoxin (reduced) 2[4Fe-4S]

Names: FRDNPRr NAD

Source identifiers: BiGG FRDNPRr_NAD
MetaNetX MNXR157469
